Pathway: L-serine biosynthesis
Organism: Thermus thermophilus (strain ATCC BAA-163 / DSM 7039 / HB27)

Class: Amino-acid biosynthesis

Sub-pathway: L-serine from 3-phospho-D-glycerate
Step 3 of 3: Phosphoserine phosphatase, gene TT_C1695, UniProt Q72H00, EC 3.1.3.3
  O-phospho-L-serine + H2O => L-serine + phosphate [RHEA:21208] PMID:30430741
  O-phospho-D-serine + H2O => D-serine + phosphate [RHEA:24873] PMID:30430741
  Cofactors: Mg(2+), Co(2+)
  Evidence for the pathway: experimental (PMID:30430741)
